DDC (dopa decarboxylase (aromatic L-amino acid decarboxylase))
Signalling relations curated in SPIKE. Organism: Homo sapiens.

Upstream: AR activates (+) DDC by transcription regulation [Massie 2007, PMID 17721441]
Upstream: FOXA2 regulates (effect not stated) DDC by transcription regulation [Raynal 1998, PMID 9602135]
Interacts with: AR (Y2H) [PMID 12864730]